Solvents
Homo sapiens, Comparative Toxicogenomics Database, MeSH D012997

Interactions in context:
- GSTA1 polymorphism affects the susceptibility to Solvents (PMID 24914957)
- GSTM1 gene polymorphism affects the susceptibility to Solvents (PMID 17449559)
- GSTM1 polymorphism affects the susceptibility to Solvents (PMID 24914957)
- GSTT1 polymorphism affects the susceptibility to Solvents (PMID 24914957)
